RHEA:56124: lycopene elongase/hydratase (flavuxanthin-forming)

Enzyme classification: EC 2.5.1.149, lycopene elongase/hydratase (flavuxanthin-forming)
Equation: all-trans-lycopene + dimethylallyl diphosphate + A + H2O = nonaflavuxanthin + AH2 + diphosphate
Left side:
- all-trans-lycopene [lycopene]: CHEBI:15948; formula C40H56, charge 0; SMILES CC(C)=CCC/C(C)=C/C=C/C(C)=C/C=C/C(C)=C/C=C/C=C(C)/C=C/C=C(C)/C=C/C=C(\C)CCC=C(C)C
- dimethylallyl diphosphate [prenyl diphosphate(3−)]: CHEBI:57623; formula C5H9O7P2, charge -3; SMILES CC(C)=CCOP(=O)([O-])OP(=O)([O-])[O-]
- A [hydrogen acceptor]: CHEBI:13193; formula R, charge 0; SMILES *
- H2O [water]: CHEBI:15377; formula H2O, charge 0; SMILES O
Right side:
- nonaflavuxanthin: CHEBI:139514; formula C45H64O, charge 0; SMILES C=C(C)C(C/C=C(\C)CO)CC/C(C)=C/C=C/C(C)=C/C=C/C(C)=C/C=C/C=C(C)/C=C/C=C(C)/C=C/C=C(\C)CCC=C(C)C
- AH2 [hydrogen donor]: CHEBI:17499; formula H2R, charge 0; SMILES [H]*[H]
- diphosphate [diphosphate(3−)]: CHEBI:33019; formula HO7P2, charge -3; SMILES O=P([O-])([O-])OP(=O)([O-])O
Reaction SMILES (left to right): CC(C)=CCC/C(C)=C/C=C/C(C)=C/C=C/C(C)=C/C=C/C=C(C)/C=C/C=C(C)/C=C/C=C(\C)CCC=C(C)C.CC(C)=CCOP(=O)([O-])OP(=O)([O-])[O-].*.[H]O[H]>>C=C(C)C(C/C=C(\C)CO)CC/C(C)=C/C=C/C(C)=C/C=C/C(C)=C/C=C/C=C(C)/C=C/C=C(C)/C=C/C=C(\C)CCC=C(C)C.[H]*[H].O=P([O-])([O-])OP(=O)([O-])O
Status: approved, chemically balanced.
Cross-references: MetaCyc RXN18HP-8

Enzymes curated in Swiss-Prot (2 proteins, 2 organisms):
- Corynebacterium glutamicum (Brevibacterium saccharolyticum): crtEb, Lycopene elongase/hydratase (Q93QX2; experimental; PMID:11432736)
- Corynebacterium glutamicum (strain ATCC 13032 / DSM 20300 / JCM 1318 / BCRC 11384 / CCUG 27702 / LMG 3730 / NBRC 12168 / NCIMB 10025 / NRRL B-2784 / 534): crtEb, Lycopene elongase/hydratase (Q8NSP8; by similarity)

Literature: PMID:20802040, PMID:22963379, PMID:11511870, PMID:11432736
